INTS9
Organism: Homo sapiens

Complexes listed under this subunit:
- INTS11 x4, INTS9 x4 [PDB; PDB:5v8w]
- INTS11, WDR73, BRAT1, INTS9 [PDB; PDB:8r22]
- INTS11, BRAT1, INTS4, INTS9 [PDB; PDB:8r2d]
- INTS11, INTS4, INTS9 [PDB; PDB:7bfp, PDB:7bfq]
- INTS11, BRAT1, INTS9 [PDB; PDB:8uib, PDB:8r23]
- Integrator complex: INTS11, INTS3, INTS5, INTS8, INTS1, INTS12, INTS4, INTS14, INTS2, INTS9, INTS7, INTS13, INTS10, INTS6 [SIGNOR]
- Integrator complex: INTS11, INTS3, INTS5, INTS8, INTS1, INTS12, INTS4, INTS2, INTS9, INTS7, INTS10, INTS6 [CORUM, Compleat; PMID 16239144]
- Integrator core complex: INTS11, INTS3, INTS5, INTS8, INTS1, INTS12, INTS4, INTS15, INTS14, INTS2, INTS9, INTS7, INTS13, INTS10, INTS6 [ComplexPortal; PMID 39592860, 33548203, 14755292, 32697989, 32647223, 38570683; PDB:6SN1, PDB:5V8W, PDB:7BFP, PDB:7BFQ]